Candidate Homo sapiens genes, from OCR of the figure and alias matching: CASP6, BDNF, TRPV1

Caption: Schematic illustration of axon-microglia interactions and the CASP6/p38/TNF-α signaling pathway in the spinal cord dorsal horn of male rodents. CASP6 is synthesized by C-fiber neurons of DRG and uniquely localized in axonal terminals in the superficial dorsal horn. CASP6-expressing axonal terminals form synapses with lamina IIo excitatory neurons, which in turn synapse with lamina I projection neurons to form a pain circuit (). These CASP6-expressing axonal terminals also have close contacts with microglial cell bodies and processes. Peripheral tissue and nerve injury results in CASP6 release from axonal terminals, and the secreted CASP6 then acts on microglial cells to trigger p38 activation. Upon activation, p38 not only induces synthesis of TNF-α and BDNF in microglia but also causes release of TNF-α and BDNF, which then act on nociceptive neurons to induce central sensitization and transition from acute pain to chronic pain. TNF-α and BDNF induce pain hypersensitivity (e.g., mechanical allodynia) via regulating both excitatory and inhibitory synaptic transmission in spinal cord pain circuits (; ; ). It remained to be tested whether this mechanism also applies to the trigeminal system and orofacial pain. Modified from with permission from the journal. BDNF, brain-derived growth factor; CASP6, caspase 6; DRG, dorsal root ganglia; TNF-α, tumor necrosis factor α.
Paper: Microglial Signaling in Chronic Pain with a Special Focus on Caspase 6, p38 MAP Kinase, and Sex Dependence. T. Berta, et al. J Dent Res. 2016 Sep;95(10):1124-1131. PMC5004238, F4
Pathway figure: Schematic illustration of axon-microglia interactions and the CASP6/p38/TNFA signaling pathway in the spinal cord dorsal horn of male rodents
